Possible Homo sapiens genes, matched automatically to the figure's text: APC, GSK3B, CTNNB1, CCND1, SMO

Caption: Molecular signaling in poultry feather follicle and feather development. Canonical Wnt/β-catenin, SHH, and Notch positively regulate feather follicle development, while BMP and the non-canonical Wnt signaling pathway negatively regulate feather follicle development. (A) Canonical Wnt/β-catenin signaling pathway. (B) Non-canonical Wnt signaling pathway. (C) SHH signaling pathway. (D) Notch signaling pathway. (E) BMP signaling pathway.
Paper: Molecular Signaling and Nutritional Regulation in the Context of Poultry Feather Growth and Regeneration. Meng-jie Chen, et al. Front Physiol. 2019;10:1609. PMC6985464, F3
Pathway figure: Molecular signaling in poultry feather follicle and feather development
